Organism: Desulfovibrionales
Source: RegPrecise 3
Regulator type: Transcription factor
Genomes: Desulfovibrio desulfuricans G20 (6 genes); Desulfovibrio vulgaris Hildenborough (4 genes); Desulfovibrio vulgaris str. Miyazaki F (4 genes)
Most common sites: GTAGTACTAAATAGTACCAC, GTGTTTCTTATCACAACTAC, GTATTTCTATTTAGTACCAC, GGCGTTCTAAAGAGTACCAC, GTAGTTGTGATAAGAAACAC, GTGGTACTAATCAGTACCAC

Regulated gene orthologs, most conserved first:
- lysX (Transcriptional regulator, TrmB family): 3 of 3 genomes (Dde_2665, DVU2567, DvMF_1011)
- lysA-2 (Diaminopimelate decarboxylase (EC 4.1.1.20)): 3 of 3 genomes (Dde_2664, DVU2566, DvMF_1010)
- mviN-1 (integral membrane protein MviN): 3 of 3 genomes (Dde_2468, DVU1173, DvMF_3067)
- lysW (lysine transporter from the Na+/H+ antiporter superfamily): 1 of 3 genomes (Dde_0208)

Regulog: LysX - Desulfovibrionales
Biological process: Lysine biosynthesis
Regulator family: TrmB
